Causal activity model. Organism: Danio rerio.

1. activity of prmt2 [mutant phenotype: PMID 34654690]
   is causally upstream of or within antiviral innate immune response [mutant phenotype: PMID 34654690]

Gene products: prmt2

Model: Antiviral immunity enabled by prmt2 Drer